Organism: Homo sapiens
Assembly: Homodimer

Components:
1. FXR2 (RNA-binding protein FXR2, UniProt P51116), 2 copies

Evidence: biological system reconstruction evidence based on paralogy evidence used in manual assertion (ECO:0005546)
References: PMID 7489725, PMID 17850748, PMID 32878499, PMID 30765518

Complex: FXR2 RNA-binding homodimer
Complex Portal accession: CPX-8341

mRNA binding complex that play a critical role in mRNA metabolism, regulating alternative mRNA splicing, mRNA stability, mRNA dendritic transport and postsynaptic local protein synthesis of target mRNAs. Undergoes liquid-liquid phase separation on binding to target mRNAs leading to their assembly into cytoplasmic membrane‐less ribonucleoprotein stress granules that both concentrates mRNAs with associated regulatory factors and also sequesters them in the cytoplasm preventing nuclear functions such as alternative splicing, transcriptional regulation or mRNA processing.

Gene Ontology: cytoplasmic stress granule (GO:0010494); regulation of mRNA metabolic process (GO:1903311); mRNA binding (GO:0003729)